Pathway figure: Hedgehog signaling pathway
Paper: Switching Hedgehog inhibitors and other strategies to address resistance when treating advanced basal cell carcinoma. Hung Q. Doan, et al. Oncotarget. 2021 Sep 28;12(20):2089-2100. PMC8487719, F1
Text mining of the figure suggests these Homo sapiens genes: PTCH1, SUFU, GLI1, GLI3, GLI2, SMO, DYRK1B
Text mining of the figure suggests these Mus musculus genes: Ptch1, Sufu, Gli1, Gli3, Gli2, Smo, Dyrk1b

Caption: When the HH ligand is present, Ptch1 is inactivated and allows SMO to move to the top of the cilia, triggering downstream signals and GLI activation. Adapted from []. Abbreviations: BCC: basal cell carcinoma; DYRK1B: dual-specificity-tyrosine-phosphorylation-regulated kinase 1B; GLI: glioma-associated oncogene; HH: Hedgehog; Ptch1: Patched-1; SMO: Smoothened; SUFU: Suppressor of fused.
